# CNTFR
Type: protein
Organism: Homo sapiens
Identifier: P26992
Protein name: Ciliary neurotrophic factor receptor subunit alpha

Curated causal relations that act on it:
- CLCF1 (Cardiotrophin-like cytokine factor 1) up-regulates CNTFR by binding.
  Evidence (PMID 10966616; Homo sapiens, neuron): Striking phenotypic differences between cntf- and cntfr-deficient mice suggest that cntfr serves as a receptor for a second, developmentally important ligand. We have identified this factor as a stable secreted complex of cardiotrophin-like cytokine (clc) and the soluble receptor cytokine-like factor-1 (clf).
- CNTF (Ciliary neurotrophic factor) up-regulates CNTFR by binding.
  Evidence (PMID 10812968; Homo sapiens): Signal transduction by cntf requires that it bind first to cntfr alpha. Cntf activates downstream signaling molecules
  Evidence (PMID 10966616; Homo sapiens): Ciliary neurotrophic factor (cntf) is a cytokine supporting the differentiation and survival of various cell types in the peripheral and central nervous systems. Its receptor complex consists of a non-signaling alpha chain, cntfr, and two signaling beta chains, gp130 and the leukemia inhibitory factor receptor (lifr)